# probable acetyltransferase (PA0483)

Organism: Pseudomonas aeruginosa PAO1
Location: Cytoplasmic
Specific function: N-acetyltransferase activity

## Gene Ontology
Function: N-acetyltransferase activity